# mmu-miR-18b-5p

Organism: Mus musculus
Source: miRTarBase
Content: experimentally tested microRNA to target interactions; genes are those of the organism named

Repressed targets with strong evidence (1):
- Smad2 (SMAD family member 2): Luciferase reporter assay, qRT-PCR, Western blot; PMID 23152446

Weak evidence from HITS-CLIP, PMID 23142080 (3):
Abce1, Lrrc58, Map3k1

Weak evidence from HITS-CLIP, PMID 23597149 (2):
- Rab11fip1 (RAB11 family interacting protein 1 (class I))
- Kif1a (kinesin family member 1A)
